Regulated entity: DIAPH2
Type: protein
Organism: Homo sapiens
Identifier: O60879
Protein name: Protein diaphanous homolog 2

Curated causal relations that act on it:
1. AURKB (Aurora kinase B) up-regulates DIAPH2 by phosphorylation at Ser196 (SLTSNPVsWVNNFGH).
  Evidence (PMID 21397845; Homo sapiens): The microtubule binding fh2 domain of mdia3 is phosphorylated by aurora b kinase in vitro, and cells expressing the nonphosphorylatable mdia3 mutant cannot position chromosomes at the metaphase plate